phosphate acyltransferase
Rhea reaction RHEA:42292 (part 2 of 2)

Enzyme classification: EC 2.3.1.274, phosphate acyltransferase
Equation: a fatty acyl-[ACP] + phosphate = an acyl phosphate + holo-[ACP]
Participants:
- a fatty acyl-[ACP]: GENERIC:14125; reactive part O-(S-fatty acylpantetheine-4'-phosphoryl)-L-serine residue (CHEBI:138651)
- phosphate [hydrogenphosphate]: CHEBI:43474; formula HO4P, charge -2; SMILES O=P([O-])([O-])O
- an acyl phosphate [acyl monophosphate(2−)]: CHEBI:59918; formula CO5PR, charge -2; SMILES *C(=O)OP(=O)([O-])[O-]
- holo-[ACP]: GENERIC:9685; reactive part O-(pantetheine-4'-phosphoryl)-L-serine residue (CHEBI:64479)
Reaction SMILES (left to right): *N[C@@H](COP(=O)([O-])OCC(C)(C)[C@@H](O)C(=O)NCCC(=O)NCCSC(*)=O)C(*)=O.O=P([O-])([O-])O>>*C(=O)OP(=O)([O-])[O-].*N[C@@H](COP(=O)([O-])OCC(C)(C)[C@@H](O)C(=O)NCCC(=O)NCCS)C(*)=O
Status: approved, chemically balanced.
Gene Ontology function: GO:0043811 phosphate:acyl-[acyl carrier protein] acyltransferase activity
Cross-references: EcoCyc RXN-9590; MetaCyc RXN-9590

- Leptospira biflexa serovar Patoc (strain Patoc 1 / ATCC 23582 / Paris): plsX, Phosphate acyltransferase (B0SM41; by sequence model)
- Leptospira borgpetersenii serovar Hardjo-bovis (strain L550): plsX, Phosphate acyltransferase (Q04ZI9; by sequence model)
- Leptospira interrogans serogroup Icterohaemorrhagiae serovar Lai (strain 56601): plsX, Phosphate acyltransferase (Q8F6N9; by sequence model)
- Leptospira interrogans serogroup Icterohaemorrhagiae serovar copenhageni (strain Fiocruz L1-130): plsX, Phosphate acyltransferase (Q72PM6; by sequence model)
- Leuconostoc citreum (strain KM20): plsX, Phosphate acyltransferase (B1MXM8; by sequence model)
- Leuconostoc mesenteroides subsp. mesenteroides (strain ATCC 8293 / DSM 20343 / BCRC 11652 / CCM 1803 / JCM 6124 / NCDO 523 / NBRC 100496 / NCIMB 8023 / NCTC 12954 / NRRL B-1118 / 37Y): plsX, Phosphate acyltransferase (Q03YS1; by sequence model)
- Levilactobacillus brevis (strain ATCC 367 / BCRC 12310 / CIP 105137 / JCM 1170 / LMG 11437 / NCIMB 947 / NCTC 947) (Lactobacillus brevis): plsX, Phosphate acyltransferase (Q03RT4; by sequence model)
- Ligilactobacillus salivarius (strain UCC118) (Lactobacillus salivarius): plsX, Phosphate acyltransferase (Q1WUA2; by sequence model)
- Limosilactobacillus fermentum (strain NBRC 3956 / LMG 18251) (Lactobacillus fermentum): plsX, Phosphate acyltransferase (B2GD44; by sequence model)
- Limosilactobacillus reuteri (strain DSM 20016) (Lactobacillus reuteri): plsX, Phosphate acyltransferase (A5VKP4; by sequence model)
- Limosilactobacillus reuteri subsp. reuteri (strain JCM 1112) (Lactobacillus reuteri): plsX, Phosphate acyltransferase (B2G828; by sequence model)
- Listeria innocua serovar 6a (strain ATCC BAA-680 / CLIP 11262): plsX, Phosphate acyltransferase (Q92AJ9; by sequence model)
- Listeria monocytogenes serotype 4a (strain HCC23): plsX, Phosphate acyltransferase (B8DDU3; by sequence model)
- Listeria monocytogenes serotype 4b (strain CLIP80459): plsX, Phosphate acyltransferase (C1KWA8; by sequence model)
- Listeria monocytogenes serotype 4b (strain F2365): plsX, Phosphate acyltransferase (Q71YK7; by sequence model)
- Listeria monocytogenes serovar 1/2a (strain ATCC BAA-679 / EGD-e): plsX, Phosphate acyltransferase (Q8Y688; by sequence model)
- Listeria welshimeri serovar 6b (strain ATCC 35897 / DSM 20650 / CCUG 15529 / CIP 8149 / NCTC 11857 / SLCC 5334 / V8): plsX, Phosphate acyltransferase (A0AJR4; by sequence model)
- Lysinibacillus sphaericus (strain C3-41): plsX, Phosphate acyltransferase (B1HQG9; by sequence model)
- Macrococcoides caseolyticum (strain JCSC5402) (Macrococcus caseolyticus): plsX, Phosphate acyltransferase (B9EBB0; by sequence model)
- Magnetococcus marinus (strain ATCC BAA-1437 / JCM 17883 / MC-1): plsX, Phosphate acyltransferase (A0L860; by sequence model)
- Malacoplasma penetrans (strain HF-2) (Mycoplasma penetrans): plsX, Phosphate acyltransferase (Q8EW41; by sequence model)
- Mannheimia succiniciproducens (strain KCTC 0769BP / MBEL55E): plsX, Phosphate acyltransferase (Q65RD3; by sequence model)
- Maricaulis maris (strain MCS10) (Caulobacter maris): plsX, Phosphate acyltransferase (Q0APH1; by sequence model)
- Marinobacter nauticus (strain ATCC 700491 / DSM 11845 / VT8) (Marinobacter aquaeolei): plsX, Phosphate acyltransferase (A1U1T2; by sequence model)
- Mesoplasma florum (strain ATCC 33453 / NBRC 100688 / NCTC 11704 / L1) (Acholeplasma florum): plsX, Phosphate acyltransferase (Q6F1N6; by sequence model)
- Mesorhizobium japonicum (strain LMG 29417 / CECT 9101 / MAFF 303099) (Mesorhizobium loti (strain MAFF 303099)): plsX, Phosphate acyltransferase (Q982Z9; by sequence model)
- Methylibium petroleiphilum (strain ATCC BAA-1232 / LMG 22953 / PM1): plsX, Phosphate acyltransferase (A2SDF8; by sequence model)
- Methylobacillus flagellatus (strain ATCC 51484 / DSM 6875 / VKM B-1610 / KT): plsX, Phosphate acyltransferase (Q1H161; by sequence model)
- Methylocella silvestris (strain DSM 15510 / CIP 108128 / LMG 27833 / NCIMB 13906 / BL2): plsX, Phosphate acyltransferase (B8ENB2; by sequence model)
- Methylococcus capsulatus (strain ATCC 33009 / NCIMB 11132 / Bath): plsX, Phosphate acyltransferase (Q606L2; by sequence model)
- Moorella thermoacetica (strain ATCC 39073 / JCM 9320): plsX, Phosphate acyltransferase (Q2RJX9; by sequence model)
- Moritella marina (Vibrio marinus): plsX, Phosphate acyltransferase (Q9RA35; by sequence model)
- Mycoplasma capricolum subsp. capricolum (strain California kid / ATCC 27343 / NCTC 10154): plsX, Phosphate acyltransferase (Q2SRZ9; by sequence model)
- Mycoplasma mobile (strain ATCC 43663 / 163K / NCTC 11711) (Mesomycoplasma mobile): plsX, Phosphate acyltransferase (Q6KHN2; by sequence model)
- Mycoplasma mycoides subsp. mycoides SC (strain CCUG 32753 / NCTC 10114 / PG1): plsX, Phosphate acyltransferase (Q6MTC8; by sequence model)
- Mycoplasmoides gallisepticum (strain R(low / passage 15 / clone 2)) (Mycoplasma gallisepticum): plsX, Phosphate acyltransferase (Q7NAZ1; by sequence model)
- Mycoplasmoides genitalium (strain ATCC 33530 / DSM 19775 / NCTC 10195 / G37) (Mycoplasma genitalium): plsX, Phosphate acyltransferase (Q49427; by sequence model)
- Mycoplasmoides pneumoniae (strain ATCC 29342 / M129 / Subtype 1) (Mycoplasma pneumoniae): plsX, Phosphate acyltransferase (P75232; by sequence model)
- Mycoplasmopsis agalactiae (strain NCTC 10123 / CIP 59.7 / PG2) (Mycoplasma agalactiae): plsX, Phosphate acyltransferase (A5IYM9; by sequence model)
- Mycoplasmopsis pulmonis (strain UAB CTIP) (Mycoplasma pulmonis): plsX, Phosphate acyltransferase (Q98R48; by sequence model)
- Myxococcus xanthus (strain DK1622): plsX, Phosphate acyltransferase (Q1D339; by sequence model)
- Neisseria gonorrhoeae (strain ATCC 700825 / FA 1090): plsX, Phosphate acyltransferase (Q5F4X3; by sequence model)
- Neisseria meningitidis serogroup A / serotype 4A (strain DSM 15465 / Z2491): plsX, Phosphate acyltransferase (Q9JW54; by sequence model)
- Neisseria meningitidis serogroup B (strain ATCC BAA-335 / MC58): plsX, Phosphate acyltransferase (Q9JXR8; by sequence model)
- Neisseria meningitidis serogroup C / serotype 2a (strain ATCC 700532 / DSM 15464 / FAM18): plsX, Phosphate acyltransferase (A1KRZ2; by sequence model)
- Nitratidesulfovibrio vulgaris (strain ATCC 29579 / DSM 644 / CCUG 34227 / NCIMB 8303 / VKM B-1760 / Hildenborough) (Desulfovibrio vulgaris): plsX, Phosphate acyltransferase (Q72CS5; by sequence model)
- Nitratidesulfovibrio vulgaris (strain DP4) (Desulfovibrio vulgaris): plsX, Phosphate acyltransferase (A1VEK0; by sequence model)
- Nitratiruptor sp. (strain SB155-2): plsX, Phosphate acyltransferase (A6Q203; by sequence model)
- Nitrobacter hamburgensis (strain DSM 10229 / NCIMB 13809 / X14): plsX, Phosphate acyltransferase (Q1QMZ1; by sequence model)
- Nitrobacter winogradskyi (strain ATCC 25391 / DSM 10237 / CIP 104748 / NCIMB 11846 / Nb-255): plsX, Phosphate acyltransferase (Q3SSS4; by sequence model)
- Nitrosococcus oceani (strain ATCC 19707 / BCRC 17464 / JCM 30415 / NCIMB 11848 / C-107): plsX, Phosphate acyltransferase (Q3JAK6; by sequence model)
- Nitrosomonas europaea (strain ATCC 19718 / CIP 103999 / KCTC 2705 / NBRC 14298): plsX, Phosphate acyltransferase (Q82U61; by sequence model)
- Nitrosomonas eutropha (strain DSM 101675 / C91 / Nm57): plsX, Phosphate acyltransferase (Q0AIS3; by sequence model)
- Nitrosospira multiformis (strain ATCC 25196 / NCIMB 11849 / C 71): plsX, Phosphate acyltransferase (Q2YA47; by sequence model)
- Nostoc punctiforme (strain ATCC 29133 / PCC 73102): plsX, Phosphate acyltransferase (B2J3G9; by sequence model)
- Nostoc sp. (strain PCC 7120 / SAG 25.82 / UTEX 2576): plsX, Phosphate acyltransferase (Q8Z063; by sequence model)
- Novosphingobium aromaticivorans (strain ATCC 700278 / DSM 12444 / CCUG 56034 / CIP 105152 / NBRC 16084 / F199): plsX, Phosphate acyltransferase (Q2G5S0; by sequence model)
- Oceanobacillus iheyensis (strain DSM 14371 / CIP 107618 / JCM 11309 / KCTC 3954 / HTE831): plsX, Phosphate acyltransferase (Q8ER09; by sequence model)
- Oenococcus oeni (strain ATCC BAA-331 / PSU-1): plsX, Phosphate acyltransferase (Q04GL5; by sequence model)
- Oleidesulfovibrio alaskensis (strain ATCC BAA-1058 / DSM 17464 / G20) (Desulfovibrio alaskensis): plsX, Phosphate acyltransferase (Q30YM2; by sequence model)
- Onion yellows phytoplasma (strain OY-M): plsX, Phosphate acyltransferase (Q6YPW8; by sequence model)
- Paraburkholderia phymatum (strain DSM 17167 / CIP 108236 / LMG 21445 / STM815) (Burkholderia phymatum): plsX, Phosphate acyltransferase (B2JFI8; by sequence model)
- Paraburkholderia phytofirmans (strain DSM 17436 / LMG 22146 / PsJN) (Burkholderia phytofirmans): plsX, Phosphate acyltransferase (B2T5U3; by sequence model)
- Paraburkholderia xenovorans (strain LB400): plsX, Phosphate acyltransferase (Q13VL4; by sequence model)
- Paracidovorax citrulli (strain AAC00-1) (Acidovorax citrulli): plsX, Phosphate acyltransferase (A1TLD6; by sequence model)
- Paracoccus denitrificans (strain Pd 1222): plsX, Phosphate acyltransferase (A1B363; by sequence model)
- Paramagnetospirillum magneticum (strain ATCC 700264 / AMB-1) (Magnetospirillum magneticum): plsX, Phosphate acyltransferase (Q2W4R8; by sequence model)
- Parasynechococcus marenigrum (strain WH8102): plsX, Phosphate acyltransferase (Q7U428)
- Parvibaculum lavamentivorans (strain DS-1 / DSM 13023 / NCIMB 13966): plsX, Phosphate acyltransferase (A7HX96; by sequence model)
- Pasteurella multocida (strain Pm70): plsX, Phosphate acyltransferase (P57976; by sequence model)
- Pectobacterium atrosepticum (strain SCRI 1043 / ATCC BAA-672) (Erwinia carotovora subsp. atroseptica): plsX, Phosphate acyltransferase (Q6D691; by sequence model)
- Pectobacterium carotovorum subsp. carotovorum (strain PC1): plsX, Phosphate acyltransferase (C6DKT6; by sequence model)
- Pediococcus pentosaceus (strain ATCC 25745 / CCUG 21536 / LMG 10740 / 183-1w): plsX, Phosphate acyltransferase (Q03FX2; by sequence model)
- Pelagibacter ubique (strain HTCC1062): plsX, Phosphate acyltransferase (Q4FLU6; by sequence model)
- Pelobacter propionicus (strain DSM 2379 / NBRC 103807 / OttBd1): plsX, Phosphate acyltransferase (A1APT3; by sequence model)
- Pelotomaculum thermopropionicum (strain DSM 13744 / JCM 10971 / SI): plsX, Phosphate acyltransferase (A5D1F0; by sequence model)
- Petrotoga mobilis (strain DSM 10674 / SJ95): plsX, Phosphate acyltransferase (A9BGV3; by sequence model)
- Phenylobacterium zucineum (strain HLK1): plsX, Phosphate acyltransferase (B4RB20; by sequence model)
- Photobacterium profundum (strain SS9): plsX, Phosphate acyltransferase (Q6LSX3; by sequence model)
- Photorhabdus laumondii subsp. laumondii (strain DSM 15139 / CIP 105565 / TT01) (Photorhabdus luminescens subsp. laumondii): plsX, Phosphate acyltransferase (Q7N383; by sequence model)
- Picosynechococcus sp. (strain ATCC 27264 / PCC 7002 / PR-6) (Agmenellum quadruplicatum): plsX, Phosphate acyltransferase (B1XPH6; by sequence model)
- Polaromonas naphthalenivorans (strain CJ2): plsX, Phosphate acyltransferase (A1VRU8; by sequence model)
- Polaromonas sp. (strain JS666 / ATCC BAA-500): plsX, Phosphate acyltransferase (Q126I7; by sequence model)
- Polynucleobacter asymbioticus (strain DSM 18221 / CIP 109841 / QLW-P1DMWA-1) (Polynucleobacter necessarius subsp. asymbioticus): plsX, Phosphate acyltransferase (A4SVV3; by sequence model)
- Polynucleobacter necessarius subsp. necessarius (strain STIR1): plsX, Phosphate acyltransferase (B1XTK5; by sequence model)
- Prochlorococcus marinus (strain MIT 9313): plsX, Phosphate acyltransferase (Q7V4F7)
- Prochlorococcus marinus (strain SARG / CCMP1375 / SS120): plsX, Phosphate acyltransferase (Q7VE56)
- Prochlorococcus marinus subsp. pastoris (strain CCMP1986 / NIES-2087 / MED4): plsX, Phosphate acyltransferase (Q7V3E1)
- Proteus mirabilis (strain HI4320): plsX, Phosphate acyltransferase (B4ETC6; by sequence model)
- Protochlamydia amoebophila (strain UWE25): plsX, Phosphate acyltransferase (Q6MBL1; by sequence model)
- Pseudoalteromonas atlantica (strain T6c / ATCC BAA-1087): plsX, Phosphate acyltransferase (Q15TZ5; by sequence model)
- Pseudoalteromonas translucida (strain TAC 125): plsX, Phosphate acyltransferase (Q3IHD8; by sequence model)
- Pseudomonas aeruginosa (strain ATCC 15692 / DSM 22644 / CIP 104116 / JCM 14847 / LMG 12228 / 1C / PRS 101 / PAO1): plsX, Phosphate acyltransferase (Q9HZN5; by sequence model)
- Pseudomonas aeruginosa (strain UCBPP-PA14): plsX, Phosphate acyltransferase (Q02PD2; by sequence model)
- Pseudomonas entomophila (strain DSM 28517 / CCUG 61470 / CECT 7985 / L48): plsX, Phosphate acyltransferase (Q1ICY9; by sequence model)
- Pseudomonas fluorescens (strain ATCC BAA-477 / NRRL B-23932 / Pf-5): plsX, Phosphate acyltransferase (Q4KFR9; by sequence model)
- Pseudomonas fluorescens (strain Pf0-1): plsX, Phosphate acyltransferase (Q3K8K8; by sequence model)
- Pseudomonas fluorescens (strain SBW25): plsX, Phosphate acyltransferase (C3K0N6; by sequence model)
- Pseudomonas paraeruginosa (strain DSM 24068 / PA7) (Pseudomonas aeruginosa (strain PA7)): plsX, Phosphate acyltransferase (A6V3C9; by sequence model)
- Pseudomonas putida (strain ATCC 47054 / DSM 6125 / CFBP 8728 / NCIMB 11950 / KT2440): plsX, Phosphate acyltransferase (Q88LL8; by sequence model)
- Pseudomonas putida (strain ATCC 700007 / DSM 6899 / JCM 31910 / BCRC 17059 / LMG 24140 / F1): plsX, Phosphate acyltransferase (A5W716; by sequence model)
- Pseudomonas putida (strain GB-1): plsX, Phosphate acyltransferase (B0KF53; by sequence model)
- Pseudomonas savastanoi pv. phaseolicola (strain 1448A / Race 6) (Pseudomonas syringae pv. phaseolicola (strain 1448A / Race 6)): plsX, Phosphate acyltransferase (Q48L43; by sequence model)
- Pseudomonas syringae pv. syringae (strain B728a): plsX, Phosphate acyltransferase (Q4ZVX9; by sequence model)
- Pseudomonas syringae pv. tomato (strain ATCC BAA-871 / DC3000): plsX, Phosphate acyltransferase (Q87YG5; by sequence model)
- Pseudothermotoga lettingae (strain ATCC BAA-301 / DSM 14385 / NBRC 107922 / TMO) (Thermotoga lettingae): plsX, Phosphate acyltransferase (A8F8G4; by sequence model)
- Psychromonas ingrahamii (strain DSM 17664 / CCUG 51855 / 37): plsX, Phosphate acyltransferase (A1STW0; by sequence model)
- Ralstonia nicotianae (strain ATCC BAA-1114 / GMI1000) (Ralstonia solanacearum): plsX, Phosphate acyltransferase (Q8Y0J5; by sequence model)
- Ralstonia pickettii (strain 12J): plsX, Phosphate acyltransferase (B2U967; by sequence model)
- Rhizobium etli (strain ATCC 51251 / DSM 11541 / JCM 21823 / NBRC 15573 / CFN 42): plsX, Phosphate acyltransferase (Q2KA02; by sequence model)
- Rhizobium johnstonii (strain DSM 114642 / LMG 32736 / 3841) (Rhizobium leguminosarum bv. viciae): plsX, Phosphate acyltransferase (Q1MIS7; by sequence model)
- Rhizobium leguminosarum bv. trifolii (strain WSM2304): plsX, Phosphate acyltransferase (B5ZXV7; by sequence model)
- Rhizobium meliloti (strain 1021) (Ensifer meliloti) (Sinorhizobium meliloti): plsX, Phosphate acyltransferase (Q92QT5; by sequence model)
- Rhizobium rhizogenes (strain K84 / ATCC BAA-868) (Agrobacterium radiobacter): plsX, Phosphate acyltransferase (B9JCY8; by sequence model)
- Rhizorhabdus wittichii (strain DSM 6014 / CCUG 31198 / JCM 15750 / NBRC 105917 / EY 4224 / RW1) (Sphingomonas wittichii): plsX, Phosphate acyltransferase (A5VC85; by sequence model)
- Rhodobacter capsulatus (Rhodopseudomonas capsulata): plsX, Phosphate acyltransferase (P30789; by sequence model)
- Rhodopseudomonas palustris (strain ATCC BAA-98 / CGA009): plsX, Phosphate acyltransferase (Q6N678; by sequence model)
- Rhodopseudomonas palustris (strain BisA53): plsX, Phosphate acyltransferase (Q07MS2; by sequence model)
- Rhodopseudomonas palustris (strain BisB18): plsX, Phosphate acyltransferase (Q214G2; by sequence model)
- Rhodopseudomonas palustris (strain BisB5): plsX, Phosphate acyltransferase (Q136S5; by sequence model)
- Rhodopseudomonas palustris (strain HaA2): plsX, Phosphate acyltransferase (Q2IWQ9; by sequence model)
- Rhodopseudomonas palustris (strain TIE-1): plsX, Phosphate acyltransferase (B3QJL9; by sequence model)
- Rhodospirillum centenum (strain ATCC 51521 / SW): plsX, Phosphate acyltransferase (B6IMR6; by sequence model)
- Rhodospirillum rubrum (strain ATCC 11170 / ATH 1.1.1 / DSM 467 / LMG 4362 / NCIMB 8255 / S1): plsX, Phosphate acyltransferase (Q2RTS9; by sequence model)
- Roseobacter denitrificans (strain ATCC 33942 / OCh 114) (Erythrobacter sp. (strain OCh 114)) (Roseobacter denitrificans): plsX, Phosphate acyltransferase (Q164D0; by sequence model)
- Rubrobacter xylanophilus (strain DSM 9941 / JCM 11954 / NBRC 16129 / PRD-1): plsX, Phosphate acyltransferase (Q1AW88; by sequence model)
- Ruegeria pomeroyi (strain ATCC 700808 / DSM 15171 / DSS-3) (Silicibacter pomeroyi): plsX, Phosphate acyltransferase (Q5LQJ6; by sequence model)
- Ruegeria sp. (strain TM1040) (Silicibacter sp.): plsX, Phosphate acyltransferase (Q1GI68; by sequence model)
- Ruthia magnifica subsp. Calyptogena magnifica: plsX, Phosphate acyltransferase (A1AWD3; by sequence model)
- Saccharophagus degradans (strain 2-40 / ATCC 43961 / DSM 17024): plsX, Phosphate acyltransferase (Q21K90; by sequence model)
- Salinibacter ruber (strain DSM 13855 / M31): plsX, Phosphate acyltransferase (Q2S6I5; by sequence model)
- Salmonella agona (strain SL483): plsX, Phosphate acyltransferase (B5F915; by sequence model)
- Salmonella choleraesuis (strain SC-B67): plsX, Phosphate acyltransferase (Q57QG5; by sequence model)
- Salmonella dublin (strain CT_02021853): plsX, Phosphate acyltransferase (B5FKB5; by sequence model)
- Salmonella heidelberg (strain SL476): plsX, Phosphate acyltransferase (B4TFG7; by sequence model)
- Salmonella newport (strain SL254): plsX, Phosphate acyltransferase (B4T324; by sequence model)
- Salmonella paratyphi A (strain ATCC 9150 / SARB42): plsX, Phosphate acyltransferase (Q5PGU0; by sequence model)
- Salmonella schwarzengrund (strain CVM19633): plsX, Phosphate acyltransferase (B4TTF6; by sequence model)
- Salmonella typhi: plsX, Phosphate acyltransferase (P0A260; by sequence model)
- Salmonella typhimurium (strain LT2 / SGSC1412 / ATCC 700720): plsX, Phosphate acyltransferase (P0A259; by sequence model)
- Serratia proteamaculans (strain 568): plsX, Phosphate acyltransferase (A8GD16; by sequence model)
- Shewanella amazonensis (strain ATCC BAA-1098 / SB2B): plsX, Phosphate acyltransferase (A1S732; by sequence model)
- Shewanella baltica (strain OS155 / ATCC BAA-1091): plsX, Phosphate acyltransferase (A3D3B2; by sequence model)
- Shewanella baltica (strain OS185): plsX, Phosphate acyltransferase (A6WM17; by sequence model)
- Shewanella baltica (strain OS195): plsX, Phosphate acyltransferase (A9KXI8; by sequence model)
- Shewanella baltica (strain OS223): plsX, Phosphate acyltransferase (B8EF23; by sequence model)
- Shewanella denitrificans (strain OS217 / ATCC BAA-1090 / DSM 15013): plsX, Phosphate acyltransferase (Q12LV0; by sequence model)
- Shewanella frigidimarina (strain NCIMB 400): plsX, Phosphate acyltransferase (Q084G8; by sequence model)
- Shewanella halifaxensis (strain HAW-EB4): plsX, Phosphate acyltransferase (B0TQU4; by sequence model)
- Shewanella loihica (strain ATCC BAA-1088 / PV-4): plsX, Phosphate acyltransferase (A3QDB9; by sequence model)
- Shewanella oneidensis (strain ATCC 700550 / JCM 31522 / CIP 106686 / LMG 19005 / NCIMB 14063 / MR-1): plsX, Phosphate acyltransferase (Q8EDH0; by sequence model)
- Shewanella pealeana (strain ATCC 700345 / ANG-SQ1): plsX, Phosphate acyltransferase (A8H5I0; by sequence model)
- Shewanella piezotolerans (strain WP3 / JCM 13877): plsX, Phosphate acyltransferase (B8CR94; by sequence model)
- Shewanella putrefaciens (strain CN-32 / ATCC BAA-453): plsX, Phosphate acyltransferase (A4Y5S1; by sequence model)
- Shewanella sediminis (strain HAW-EB3): plsX, Phosphate acyltransferase (A8FWL1; by sequence model)
- Shewanella sp. (strain ANA-3): plsX, Phosphate acyltransferase (A0KYB9; by sequence model)
- Shewanella sp. (strain MR-4): plsX, Phosphate acyltransferase (Q0HHJ7; by sequence model)
- Shewanella sp. (strain MR-7): plsX, Phosphate acyltransferase (Q0HTV1; by sequence model)
- Shewanella sp. (strain W3-18-1): plsX, Phosphate acyltransferase (A1RKS2; by sequence model)
- Shewanella woodyi (strain ATCC 51908 / MS32): plsX, Phosphate acyltransferase (B1KRB6; by sequence model)
- Shigella boydii serotype 18 (strain CDC 3083-94 / BS512): plsX, Phosphate acyltransferase (B2U531; by sequence model)
- Shigella boydii serotype 4 (strain Sb227): plsX, Phosphate acyltransferase (Q31ZE5; by sequence model)
- Shigella dysenteriae serotype 1 (strain Sd197): plsX, Phosphate acyltransferase (Q32EV0; by sequence model)
- Shigella flexneri: plsX, Phosphate acyltransferase (Q83RS9; by sequence model)
- Shigella flexneri serotype 5b (strain 8401): plsX, Phosphate acyltransferase (Q0T5U6; by sequence model)
- Shigella sonnei (strain Ss046): plsX, Phosphate acyltransferase (Q3Z327; by sequence model)
- Shouchella clausii (strain KSM-K16) (Alkalihalobacillus clausii): plsX, Phosphate acyltransferase (Q5WFM2; by sequence model)
- Sinorhizobium fredii (strain NBRC 101917 / NGR234): plsX, Phosphate acyltransferase (C3M9J5; by sequence model)
- Sinorhizobium medicae (strain WSM419) (Ensifer medicae): plsX, Phosphate acyltransferase (A6U7Q4; by sequence model)
- Sodalis glossinidius (strain morsitans): plsX, Phosphate acyltransferase (Q2NU43; by sequence model)
- Solibacter usitatus (strain Ellin6076): plsX, Phosphate acyltransferase (Q01RP2; by sequence model)
- Sphingopyxis alaskensis (strain DSM 13593 / LMG 18877 / RB2256) (Sphingomonas alaskensis): plsX, Phosphate acyltransferase (Q1GT89; by sequence model)
- Staphylococcus aureus (strain COL): plsX, Phosphate acyltransferase (Q5HGK4; by sequence model)
- Staphylococcus aureus (strain JH1): plsX, Phosphate acyltransferase (A6U148; by sequence model)
- Staphylococcus aureus (strain JH9): plsX, Phosphate acyltransferase (A5ISB4; by sequence model)
- Staphylococcus aureus (strain MRSA252): plsX, Phosphate acyltransferase (Q6GHK6; by sequence model)
- Staphylococcus aureus (strain MSSA476): plsX, Phosphate acyltransferase (Q6G9Y4; by sequence model)
- Staphylococcus aureus (strain MW2): plsX, Phosphate acyltransferase (Q8NX10; by sequence model)
- Staphylococcus aureus (strain Mu3 / ATCC 700698): plsX, Phosphate acyltransferase (A7X1J3; by sequence model)
- Staphylococcus aureus (strain Mu50 / ATCC 700699): plsX, Phosphate acyltransferase (P65738; by sequence model)
- Staphylococcus aureus (strain N315): plsX, Phosphate acyltransferase (P65739; by sequence model)
- Staphylococcus aureus (strain NCTC 8325 / PS 47): plsX, Phosphate acyltransferase (Q2FZ55; by sequence model)
- Staphylococcus aureus (strain Newman): plsX, Phosphate acyltransferase (A6QGC9; by sequence model)
- Staphylococcus aureus (strain USA300 / TCH1516): plsX, Phosphate acyltransferase (A8Z3R4; by sequence model)
- Staphylococcus aureus (strain USA300): plsX, Phosphate acyltransferase (Q2FHK9; by sequence model)
- Staphylococcus aureus (strain bovine RF122 / ET3-1): plsX, Phosphate acyltransferase (Q2YXI7; by sequence model)
- Staphylococcus carnosus (strain TM300): plsX, Phosphate acyltransferase (B9DPK2; by sequence model)
- Staphylococcus epidermidis (strain ATCC 12228 / FDA PCI 1200): plsX, Phosphate acyltransferase (Q8CPI5; by sequence model)
- Staphylococcus epidermidis (strain ATCC 35984 / DSM 28319 / BCRC 17069 / CCUG 31568 / BM 3577 / RP62A): plsX, Phosphate acyltransferase (Q5HPW2; by sequence model)
- Staphylococcus haemolyticus (strain JCSC1435): plsX, Phosphate acyltransferase (Q4L5T1; by sequence model)
- Staphylococcus saprophyticus subsp. saprophyticus (strain ATCC 15305 / DSM 20229 / NCIMB 8711 / NCTC 7292 / S-41): plsX, Phosphate acyltransferase (Q49X13; by sequence model)
- Streptococcus agalactiae serotype III (strain NEM316): plsX, Phosphate acyltransferase (P65740; by sequence model)
- Streptococcus agalactiae serotype Ia (strain ATCC 27591 / A909 / CDC SS700): plsX, Phosphate acyltransferase (Q3K405; by sequence model)
- Streptococcus agalactiae serotype V (strain ATCC BAA-611 / 2603 V/R): plsX, Phosphate acyltransferase (P65741; by sequence model)
- Streptococcus equi subsp. equi (strain 4047): plsX, Phosphate acyltransferase (C0MAG0; by sequence model)
- Streptococcus equi subsp. zooepidemicus (strain H70): plsX, Phosphate acyltransferase (C0MC99; by sequence model)
- Streptococcus equi subsp. zooepidemicus (strain MGCS10565): plsX, Phosphate acyltransferase (B4U5G7; by sequence model)
- Streptococcus gordonii (strain Challis / ATCC 35105 / BCRC 15272 / CH1 / DL1 / V288): plsX, Phosphate acyltransferase (A8AU94; by sequence model)
- Streptococcus mutans serotype c (strain ATCC 700610 / UA159): plsX, Phosphate acyltransferase (Q8DWL9; by sequence model)
- Streptococcus pneumoniae (strain 70585): plsX, Phosphate acyltransferase (C1C9T4; by sequence model)
- Streptococcus pneumoniae (strain ATCC 700669 / Spain 23F-1): plsX, Phosphate acyltransferase (B8ZJM1; by sequence model)
- Streptococcus pneumoniae (strain CGSP14): plsX, Phosphate acyltransferase (B2IR27; by sequence model)
- Streptococcus pneumoniae (strain Hungary19A-6): plsX, Phosphate acyltransferase (B1I7I7; by sequence model)
- Streptococcus pneumoniae (strain JJA): plsX, Phosphate acyltransferase (C1CHD4; by sequence model)
- Streptococcus pneumoniae (strain P1031): plsX, Phosphate acyltransferase (C1CHU8; by sequence model)
- Streptococcus pneumoniae (strain Taiwan19F-14): plsX, Phosphate acyltransferase (C1CNR5; by sequence model)
- Streptococcus pneumoniae serotype 19F (strain G54): plsX, Phosphate acyltransferase (B5E5I6; by sequence model)
- Streptococcus pneumoniae serotype 2 (strain D39 / NCTC 7466): plsX, Phosphate acyltransferase (Q04N31; by sequence model)
- Streptococcus pneumoniae serotype 4 (strain ATCC BAA-334 / TIGR4): plsX, Phosphate acyltransferase (Q97TA6; by sequence model)
- Streptococcus pyogenes serotype M1: plsX, Phosphate acyltransferase (P65742; by sequence model)
- Streptococcus pyogenes serotype M12 (strain MGAS2096): plsX, Phosphate acyltransferase (Q1JE85; by sequence model)
- Streptococcus pyogenes serotype M12 (strain MGAS9429): plsX, Phosphate acyltransferase (Q1JP41; by sequence model)
- Streptococcus pyogenes serotype M18 (strain MGAS8232): plsX, Phosphate acyltransferase (Q8P317; by sequence model)
- Streptococcus pyogenes serotype M2 (strain MGAS10270): plsX, Phosphate acyltransferase (Q1JJ88; by sequence model)
- Streptococcus pyogenes serotype M28 (strain MGAS6180): plsX, Phosphate acyltransferase (Q48VX8; by sequence model)
- Streptococcus pyogenes serotype M3 (strain ATCC BAA-595 / MGAS315): plsX, Phosphate acyltransferase (P0DD08; by sequence model)
- Streptococcus pyogenes serotype M3 (strain SSI-1): plsX, Phosphate acyltransferase (P0DD09; by sequence model)
- Streptococcus pyogenes serotype M4 (strain MGAS10750): plsX, Phosphate acyltransferase (Q1J941; by sequence model)
- Streptococcus pyogenes serotype M49 (strain NZ131): plsX, Phosphate acyltransferase (B5XJ13; by sequence model)
- Streptococcus pyogenes serotype M5 (strain Manfredo): plsX, Phosphate acyltransferase (A2RBZ0; by sequence model)
- Streptococcus pyogenes serotype M6 (strain ATCC BAA-946 / MGAS10394): plsX, Phosphate acyltransferase (Q5XEF9; by sequence model)
- Streptococcus sanguinis (strain SK36): plsX, Phosphate acyltransferase (A3CJY9; by sequence model)
- Streptococcus suis (strain 05ZYH33): plsX, Phosphate acyltransferase (A4VSA7; by sequence model)
- Streptococcus suis (strain 98HAH33): plsX, Phosphate acyltransferase (A4VYJ8; by sequence model)
- Streptococcus thermophilus (strain ATCC BAA-250 / LMG 18311): plsX, Phosphate acyltransferase (Q5M6K0; by sequence model)
- Streptococcus thermophilus (strain ATCC BAA-491 / LMD-9): plsX, Phosphate acyltransferase (Q03N03; by sequence model)
- Streptococcus thermophilus (strain CNRZ 1066): plsX, Phosphate acyltransferase (Q5M208; by sequence model)
- Streptococcus uberis (strain ATCC BAA-854 / 0140J): plsX, Phosphate acyltransferase (B9DSQ9; by sequence model)
- Stutzerimonas stutzeri (strain A1501) (Pseudomonas stutzeri): plsX, Phosphate acyltransferase (A4VMS3; by sequence model)
- Sulfurimonas denitrificans (strain ATCC 33889 / DSM 1251) (Thiomicrospira denitrificans (strain ATCC 33889 / DSM 1251)): plsX, Phosphate acyltransferase (Q30PN5; by sequence model)
- Sulfurovum sp. (strain NBC37-1): plsX, Phosphate acyltransferase (A6QBY1; by sequence model)
- Symbiobacterium thermophilum (strain DSM 24528 / JCM 14929 / IAM 14863 / T): plsX, Phosphate acyltransferase (Q67PG1; by sequence model)
- Synechococcus elongatus (strain ATCC 33912 / PCC 7942 / FACHB-805) (Anacystis nidulans R2): plsX, Phosphate acyltransferase (Q31N85; by sequence model)
- Synechococcus sp. (strain ATCC 27144 / PCC 6301 / SAUG 1402/1) (Anacystis nidulans): plsX, Phosphate acyltransferase (Q5N5X4; by sequence model)
- Synechococcus sp. (strain JA-2-3B'a(2-13)) (Cyanobacteria bacterium Yellowstone B-Prime): plsX, Phosphate acyltransferase (Q2JJA1; by sequence model)
- Synechococcus sp. (strain JA-3-3Ab) (Cyanobacteria bacterium Yellowstone A-Prime): plsX, Phosphate acyltransferase (Q2JS89; by sequence model)
- Synechocystis sp. (strain ATCC 27184 / PCC 6803 / Kazusa): plsX, Phosphate acyltransferase (P73950; by sequence model)
- Syntrophobacter fumaroxidans (strain DSM 10017 / MPOB): plsX, Phosphate acyltransferase (A0LI09; by sequence model)
- Syntrophomonas wolfei subsp. wolfei (strain DSM 2245B / Goettingen): plsX, Phosphate acyltransferase (Q0AYW2; by sequence model)
- Syntrophotalea carbinolica (strain DSM 2380 / NBRC 103641 / GraBd1) (Pelobacter carbinolicus): plsX, Phosphate acyltransferase (Q3A4M6; by sequence model)
- Teredinibacter turnerae (strain ATCC 39867 / T7901): plsX, Phosphate acyltransferase (C5BU56; by sequence model)
- Thermoanaerobacter pseudethanolicus (strain ATCC 33223 / 39E) (Clostridium thermohydrosulfuricum): plsX, Phosphate acyltransferase (B0K9Y2; by sequence model)
- Thermoanaerobacter sp. (strain X514): plsX, Phosphate acyltransferase (B0K1W5; by sequence model)
- Thermoanaerobacterium thermosaccharolyticum (strain ATCC 7956 / DSM 571 / NCIMB 9385 / NCA 3814 / NCTC 13789 / WDCM 00135 / 2032) (Clostridium thermosaccharolyticum): plsX, Phosphate acyltransferase (O65984; by sequence model)
- Thermobifida fusca (strain YX): plsX, Phosphate acyltransferase (Q47TA8; by sequence model)
- Thermodesulfovibrio yellowstonii (strain ATCC 51303 / DSM 11347 / YP87): plsX, Phosphate acyltransferase (B5YG77; by sequence model)
- Thermosipho africanus (strain TCF52B): plsX, Phosphate acyltransferase (B7IGQ4; by sequence model)
- Thermosipho melanesiensis (strain DSM 12029 / CIP 104789 / BI429): plsX, Phosphate acyltransferase (A6LK88; by sequence model)
- Thermosynechococcus vestitus (strain NIES-2133 / IAM M-273 / BP-1): plsX, Phosphate acyltransferase (Q8DKL5; by sequence model)
- Thermotoga maritima (strain ATCC 43589 / DSM 3109 / JCM 10099 / NBRC 100826 / MSB8): plsX, Phosphate acyltransferase (Q9WXZ6; by sequence model)
- Thermotoga neapolitana (strain ATCC 49049 / DSM 4359 / NBRC 107923 / NS-E): plsX, Phosphate acyltransferase (B9K6Y2; by sequence model)
- Thermotoga petrophila (strain ATCC BAA-488 / DSM 13995 / JCM 10881 / RKU-1): plsX, Phosphate acyltransferase (A5IKS2; by sequence model)
- Thermus thermophilus (strain ATCC 27634 / DSM 579 / HB8): plsX, Phosphate acyltransferase (Q5SHI4; by sequence model)
- Thermus thermophilus (strain ATCC BAA-163 / DSM 7039 / HB27): plsX, Phosphate acyltransferase (Q72HV0; by sequence model)
- Thiobacillus denitrificans (strain ATCC 25259 / T1): plsX, Phosphate acyltransferase (Q3SIM3; by sequence model)
- Tolumonas auensis (strain DSM 9187 / NBRC 110442 / TA 4): plsX, Phosphate acyltransferase (C4L8E8; by sequence model)
- Trichlorobacter lovleyi (strain ATCC BAA-1151 / DSM 17278 / SZ) (Geobacter lovleyi): plsX, Phosphate acyltransferase (B3E2J9; by sequence model)
- Trichodesmium erythraeum (strain IMS101): plsX, Phosphate acyltransferase (Q114K1; by sequence model)
- Trichormus variabilis (strain ATCC 29413 / PCC 7937) (Anabaena variabilis): plsX, Phosphate acyltransferase (Q3M9J5; by sequence model)
- Ureaplasma parvum serovar 3 (strain ATCC 27815 / 27 / NCTC 11736): plsX, Phosphate acyltransferase (B1AIJ3; by sequence model)
- Ureaplasma parvum serovar 3 (strain ATCC 700970): plsX, Phosphate acyltransferase (Q9PQT7; by sequence model)
- Ureaplasma urealyticum serovar 10 (strain ATCC 33699 / Western): plsX, Phosphate acyltransferase (B5ZB12; by sequence model)
- Verminephrobacter eiseniae (strain EF01-2): plsX, Phosphate acyltransferase (A1WMX6; by sequence model)
- Vesicomyosocius okutanii subsp. Calyptogena okutanii (strain HA): plsX, Phosphate acyltransferase (A5CWU8; by sequence model)
- Vibrio atlanticus (strain LGP32) (Vibrio splendidus (strain Mel32)): plsX, Phosphate acyltransferase (B7VLY0; by sequence model)
- Vibrio campbellii (strain ATCC BAA-1116): plsX, Phosphate acyltransferase (A7MZU7; by sequence model)
- Vibrio cholerae serotype O1 (strain ATCC 39315 / El Tor Inaba N16961): plsX, Phosphate acyltransferase (Q9KQH4; by sequence model)
- Vibrio cholerae serotype O1 (strain ATCC 39541 / Classical Ogawa 395 / O395): plsX, Phosphate acyltransferase (A5F6P0; by sequence model)
- Vibrio cholerae serotype O1 (strain M66-2): plsX, Phosphate acyltransferase (C3LNX5; by sequence model)
- Vibrio parahaemolyticus serotype O3:K6 (strain RIMD 2210633): plsX, Phosphate acyltransferase (Q87N19; by sequence model)
- Vibrio vulnificus (strain CMCP6): plsX, Phosphate acyltransferase (Q8D8G5; by sequence model)
- Vibrio vulnificus (strain YJ016): plsX, Phosphate acyltransferase (Q7MM01; by sequence model)
- Wolbachia pipientis subsp. Culex pipiens (strain wPip): plsX, Phosphate acyltransferase (B3CML2; by sequence model)
- Wolbachia pipientis wMel: plsX, Phosphate acyltransferase (Q73GG8; by sequence model)
- Wolbachia sp. subsp. Brugia malayi (strain TRS): plsX, Phosphate acyltransferase (Q5GS21; by sequence model)
- Wolbachia sp. subsp. Drosophila simulans (strain wRi): plsX, Phosphate acyltransferase (C0R408; by sequence model)
- Wolinella succinogenes (strain ATCC 29543 / DSM 1740 / CCUG 13145 / JCM 31913 / LMG 7466 / NCTC 11488 / FDC 602W) (Vibrio succinogenes): plsX, Phosphate acyltransferase (Q7M7Z4; by sequence model)
- Xanthobacter versatilis: plsX, Phosphate acyltransferase (A7INL1; by sequence model)
- Yersinia enterocolitica serotype O:8 / biotype 1B (strain NCTC 13174 / 8081): plsX, Phosphate acyltransferase (A1JN63; by sequence model)
- Yersinia pestis: plsX, Phosphate acyltransferase (Q8ZFT8; by sequence model)
- Yersinia pestis (strain Pestoides F): plsX, Phosphate acyltransferase (A4TLS4; by sequence model)
- Yersinia pestis bv. Antiqua (strain Angola): plsX, Phosphate acyltransferase (A9R3P9; by sequence model)
- Yersinia pestis bv. Antiqua (strain Antiqua): plsX, Phosphate acyltransferase (Q1C6M7; by sequence model)
- Yersinia pestis bv. Antiqua (strain Nepal516): plsX, Phosphate acyltransferase (Q1CI18; by sequence model)
- Yersinia pseudotuberculosis serotype I (strain IP32953): plsX, Phosphate acyltransferase (Q669L0; by sequence model)
- Yersinia pseudotuberculosis serotype IB (strain PB1/+): plsX, Phosphate acyltransferase (B2K759; by sequence model)
- Yersinia pseudotuberculosis serotype O:1b (strain IP 31758): plsX, Phosphate acyltransferase (A7FH24; by sequence model)
- Yersinia pseudotuberculosis serotype O:3 (strain YPIII): plsX, Phosphate acyltransferase (B1JHI2; by sequence model)
- Zymomonas mobilis subsp. mobilis (strain ATCC 31821 / ZM4 / CP4): plsX, Phosphate acyltransferase (Q5NL86; by sequence model)

Literature: PMID:16949372, PMID:29199103, PMID:19058030, PMID:17645809, PMID:17557823
